MNXR197152: reaction in the MetaNetX namespace

Reaction: 2-hydroxyphenazine-1-carboxylate + H(+) = CO2 + 2-hydroxyphenazine
Mass and charge balanced.
Compounds:
- 2-hydroxyphenazine-1-carboxylate (MNXM1372620; metacycM:CPD-9547), C13H7N2O3, charge -1, SMILES O=C([O-])C1=C2NC3=C(C=CC=C3)N=C2C=CC1=O
- H(+) (MNXM1; mnx:PROTON), H, charge 1, SMILES [H+]
- CO2 (MNXM13; chebi:16526), CO2, charge 0, SMILES O=C=O
- 2-hydroxyphenazine (MNXM14268; metacycM:CPD-9546), C12H8N2O, charge 0, SMILES O=C1C=CC2=NC3=C(C=CC=C3)NC2=C1

The same reaction in each source database:
- MetaCyc RXN-9066: H+ + 2-hydroxyphenazine-1-carboxylate => 2-hydroxyphenazine + CO2
